Epx (MGI:MGI:107569)
GO-CAM causal activity model. Organism: Mus musculus.

Annotated activities:
- Epx acts causally upstream of or within positive regulation of interleukin-4 production [PMID 16926417]
- Epx acts causally upstream of or within defense response to nematode [PMID 16926417]
- Epx acts causally upstream of or within eosinophil migration (results in movement of eosinophil) [PMID 16926417]
- Epx acts causally upstream of or within negative regulation of interleukin-10 production [PMID 16926417]
- Epx acts causally upstream of or within negative regulation of interleukin-5 production [PMID 16926417]
- Epx has peroxidase activity; occurs in thoracic cavity [PMID 16926417]
- Epx has peroxidase activity; occurs in eosinophil [PMID 8773591]